SLC32A1+GAD2
Organism: Homo sapiens

Receptors in cell-cell communication lists:
1. GABBR1 (Gamma-aminobutyric acid type B receptor subunit 1): listed by CellChatDB v2; GABA-B signalling; non-protein signaling; PMID 32871173, 30541966
2. GABBR2 (Gamma-aminobutyric acid type B receptor subunit 2): listed by CellChatDB v2; GABA-B signalling; non-protein signaling; PMID 32871173, 30541966
3. GABRA1+GABRB2: listed by CellChatDB v2; GABA-A signalling; non-protein signaling; PMID 34417930, 23038269
4. GABRA1+GABRB2+GABRD: listed by CellChatDB v2; GABA-A signalling; non-protein signaling; PMID 34417930, 23038269
5. GABRA1+GABRB2+GABRG2: listed by CellChatDB v2; GABA-A signalling; non-protein signaling; PMID 34417930, 23038269
6. GABRA1+GABRB3: listed by CellChatDB v2; GABA-A signalling; non-protein signaling; PMID 34417930, 23038269
7. GABRA1+GABRB3+GABRG2: listed by CellChatDB v2; GABA-A signalling; non-protein signaling; PMID 34417930, 23038269
8. GABRA2+GABRB3+GABRG2: listed by CellChatDB v2; GABA-A signalling; non-protein signaling; PMID 34417930, 23038269
9. GABRA3+GABRB3+GABRE: listed by CellChatDB v2; GABA-A signalling; non-protein signaling; PMID 34417930, 23038269
10. GABRA3+GABRB3+GABRG2: listed by CellChatDB v2; GABA-A signalling; non-protein signaling; PMID 34417930, 23038269
11. GABRA3+GABRB3+GABRQ: listed by CellChatDB v2; GABA-A signalling; non-protein signaling; PMID 34417930, 23038269
12. GABRA4+GABRB2+GABRD: listed by CellChatDB v2; GABA-A signalling; non-protein signaling; PMID 34417930, 23038269
13. GABRA4+GABRB3+GABRD: listed by CellChatDB v2; GABA-A signalling; non-protein signaling; PMID 34417930, 23038269
14. GABRA4+GABRB3+GABRG2: listed by CellChatDB v2; GABA-A signalling; non-protein signaling; PMID 34417930, 23038269
15. GABRA5+GABRB3+GABRG2: listed by CellChatDB v2; GABA-A signalling; non-protein signaling; PMID 34417930, 23038269
16. GABRA6+GABRB3+GABRD: listed by CellChatDB v2; GABA-A signalling; non-protein signaling; PMID 34417930, 23038269
17. GABRA6+GABRB3+GABRG2: listed by CellChatDB v2; GABA-A signalling; non-protein signaling; PMID 34417930, 23038269